Pathway figure: Proposed biosynthetic pathway for producing the alkene (A) and disparlure (B) by oenocyte and pheromone gland cells, respectively
Paper: Sex pheromone biosynthetic pathway for disparlure in the gypsy moth, Lymantria dispar. Russell A. Jurenka, et al. Proc Natl Acad Sci U S A. 2003 Feb 4;100(3):809-814. PMC298683, Figure 7
